(R)-pantothenate biosynthesis in Brucella anthropi (strain ATCC 49188 / DSM 6882 / CCUG 24695 / JCM 21032 / LMG 3331 / NBRC 15819 / NCTC 12168 / Alc 37) (Ochrobactrum anthropi)

Class: Cofactor biosynthesis

Sub-pathway: (R)-pantothenate from (R)-pantoate and beta-alanine
Step 1 of 1: Pantothenate synthetase, gene panC (Oant_0426), UniProt A6WW03, EC 6.3.2.1
  (R)-pantoate + beta-alanine + ATP = (R)-pantothenate + AMP + diphosphate + H(+) [RHEA:10912]
  Location: Cytoplasm
  Function: Catalyzes the condensation of pantoate with beta-alanine in an ATP-dependent reaction via a pantoyl-adenylate intermediate.
  Evidence for the pathway: by sequence model
